iECW_1372: Tyrosine, Tryptophan, and Phenylalanine Metabolism
Organism: Escherichia coli W
23 reactions and 24 genes.

1. 3-deoxy-D-arabino-heptulosonate 7-phosphate synthetase, EC 2.5.1.54
   D-Erythrose 4-phosphate + H2O + Phosphoenolpyruvate → 2-Dehydro-3-deoxy-D-arabino-heptonate 7-phosphate + Phosphate  (cytosol)
   Genes: aroF or aroG or aroH

2. 3-dehydroquinate synthase, EC 4.2.3.4
   2-Dehydro-3-deoxy-D-arabino-heptonate 7-phosphate → 3-Dehydroquinate + Phosphate  (cytosol)
   Genes: aroB

3. 3-dehydroquinate dehydratase, irreversible, EC 4.2.1.10
   3-Dehydroquinate → 3-Dehydroshikimate + H2O  (cytosol)
   Genes: aroD

4. Shikimate dehydrogenase, EC 1.1.1.25, 1.1.1.282
   3-Dehydroshikimate + H+ + Nicotinamide adenine dinucleotide phosphate - reduced ⇌ Nicotinamide adenine dinucleotide phosphate + Shikimate  (cytosol)
   Genes: ydiB or aroE

5. Shikimate kinase, EC 2.7.1.71
   ATP + Shikimate → ADP + H+ + Shikimate 5-phosphate  (cytosol)
   Genes: aroK or aroL

6. 3-phosphoshikimate 1-carboxyvinyltransferase, EC 2.5.1.19
   Phosphoenolpyruvate + Shikimate 5-phosphate ⇌ 5-O-(1-Carboxyvinyl)-3-phosphoshikimate + Phosphate  (cytosol)
   Genes: aroA

7. Chorismate synthase, EC 4.2.3.5
   5-O-(1-Carboxyvinyl)-3-phosphoshikimate → Chorismate + Phosphate  (cytosol)
   Genes: aroC

8. Anthranilate synthase, EC 4.1.3.27
   Chorismate + L-Glutamine → Anthranilate + L-Glutamate + H+ + Pyruvate  (cytosol)
   Genes: trpD and trpE

9. Acetyl-CoA:anthranilate acetyltransferase
   Acetyl-CoA + Anthranilate → N-Acetylanthranilate + Coenzyme A  (cytosol)
   Genes: nhoA

10. Anthranilate phosphoribosyltransferase, EC 2.4.2.18
   Anthranilate + 5-Phospho-alpha-D-ribose 1-diphosphate → Diphosphate + N-(5-Phospho-D-ribosyl)anthranilate  (cytosol)
   Genes: trpD

11. Phosphoribosylanthranilate isomerase (irreversible), EC 5.3.1.24
   N-(5-Phospho-D-ribosyl)anthranilate → 1-(2-Carboxyphenylamino)-1-deoxy-D-ribulose 5-phosphate  (cytosol)
   Genes: trpC

12. Indole-3-glycerol-phosphate synthase, EC 4.1.1.48
   1-(2-Carboxyphenylamino)-1-deoxy-D-ribulose 5-phosphate + H+ → C'-(3-Indolyl)-glycerol 3-phosphate + CO2 + H2O  (cytosol)
   Genes: trpC

13. Tryptophan synthase (indoleglycerol phosphate), EC 4.2.1.20
   C'-(3-Indolyl)-glycerol 3-phosphate + L-Serine → Glyceraldehyde 3-phosphate + H2O + L-Tryptophan  (cytosol)
   Genes: trpA and trpB

14. Tryptophanase (L-tryptophan), EC 4.1.99.1
   H2O + L-Tryptophan ⇌ Indole + Ammonium + Pyruvate  (cytosol)
   Genes: tnaA

15. Tryptophan synthase (indole), EC 4.2.1.122, 4.2.1.20
   Indole + L-Serine → H2O + L-Tryptophan  (cytosol)
   Genes: trpA and trpB

16. Tryptophan synthase (indoleglycerol phosphate), EC 4.1.2.8, 4.2.1.20
   C'-(3-Indolyl)-glycerol 3-phosphate → Glyceraldehyde 3-phosphate + Indole  (cytosol)
   Genes: trpA and trpB

17. Phenylalanine transaminase, EC 2.6.1.57, 2.6.1.5, 2.6.1.9, 2.6.1.1
   2-Oxoglutarate + L-Phenylalanine ⇌ L-Glutamate + Phenylpyruvate  (cytosol)
   Genes: tyrB or aspC or ilvE

18. Tyrosine transaminase, EC 2.6.1.57, 2.6.1.5, 2.6.1.9, 2.6.1.1
   2-Oxoglutarate + L-Tyrosine ⇌ 3-(4-Hydroxyphenyl)pyruvate + L-Glutamate  (cytosol)
   Genes: tyrB or aspC

19. Chorismate mutase, EC 5.4.99.5
   Chorismate → Prephenate  (cytosol)
   Genes: pheA or tyrA

20. Prephenate dehydrogenase, EC 1.3.1.12
   Nicotinamide adenine dinucleotide + Prephenate → 3-(4-Hydroxyphenyl)pyruvate + CO2 + Nicotinamide adenine dinucleotide - reduced  (cytosol)
   Genes: tyrA

21. Prephenate dehydratase, EC 4.2.1.91, 4.2.1.51
   H+ + Prephenate → CO2 + H2O + Phenylpyruvate  (cytosol)
   Genes: pheA

22. Quinate dehydrogenase, EC 1.1.1.24, 1.1.1.282
   Nicotinamide adenine dinucleotide + Quinate ⇌ 3-Dehydroquinate + 2 H+ + Nicotinamide adenine dinucleotide - reduced  (cytosol)
   Genes: ydiB

23. Phospho-L-tyrosine phosphatase (periplasmic)
   H2O + Phosphotyrosine → Phosphate + L-Tyrosine  (periplasm)
   Genes: aphA

Genes: nhoA, trpD, trpE, pheA, tyrA, aroC, aroB, aroD, aroF, aroG, aroH, trpC, tyrB, aspC, ilvE, ydiB, aroA, aroE, aroK, aroL, tnaA, trpA, trpB, aphA